thiosulfate:cyanide sulfurtransferase rhodanese-like protein; thiosulfate:cyanide sulfurtransferase (rhdA, PA4956)

Organism: Pseudomonas aeruginosa PAO1
Location: Cytoplasmic
Specific function: thiosulfate sulfurtransferase activity

Gene Ontology
Function: thiosulfate sulfurtransferase activity